Pathway: chitin degradation
Organism: Yersinia pestis (strain Pestoides F)

Class: Glycan degradation

Member: Chitooligosaccharide deacetylase, gene chbG (YPDSF_1592), UniProt A4TL15, EC 3.5.1.105
  N,N'-diacetylchitobiose + H2O = N-acetyl-beta-D-glucosaminyl-(1->4)-D-glucosamine + acetate [RHEA:27469]
  diacetylchitobiose-6'-phosphate + H2O = N'-monoacetylchitobiose-6'-phosphate + acetate [RHEA:35083]
  Cofactors: Mg(2+)
  Location: Cytoplasm
  Function: Involved in the degradation of chitin. ChbG is essential for growth on the acetylated chitooligosaccharides chitobiose and chitotriose but is dispensable for growth on cellobiose and chitosan dimer, the deacetylated form of chitobiose. Deacetylation of chitobiose-6-P and chitotriose-6-P is necessary for both the activation of the chb promoter by the regulatory protein ChbR and the hydrolysis of phosphorylated beta-glucosides by the phospho-beta-glucosidase ChbF. Catalyzes the removal of only one acetyl group from chitobiose-6-P to yield monoacetylchitobiose-6-P, the inducer of ChbR and the substrate of ChbF.
  Evidence for the pathway: by sequence model
